RHEA:64332: nicotinate + ATP + CoA = nicotinyl-CoA + AMP + diphosphate

Left side:
- nicotinate: CHEBI:32544; formula C6H4NO2, charge -1; SMILES O=C([O-])c1cccnc1
- ATP [ATP(4−)]: CHEBI:30616; formula C10H12N5O13P3, charge -4; SMILES Nc1ncnc2c1ncn2[C@@H]1O[C@H](COP(=O)([O-])OP(=O)([O-])OP(=O)([O-])[O-])[C@@H](O)[C@H]1O
- CoA [coenzyme A(4−)]: CHEBI:57287; formula C21H32N7O16P3S, charge -4; SMILES CC(C)(COP(=O)([O-])OP(=O)([O-])OC[C@H]1O[C@@H](n2cnc3c(N)ncnc32)[C@H](O)[C@@H]1OP(=O)([O-])[O-])[C@@H](O)C(=O)NCCC(=O)NCCS
Right side:
- nicotinyl-CoA [nicotinyl-CoA(4−)]: CHEBI:149703; formula C27H35N8O17P3S, charge -4; SMILES CC(C)(COP(=O)([O-])OP(=O)([O-])OC[C@H]1O[C@@H](n2cnc3c(N)ncnc32)[C@H](O)[C@@H]1OP(=O)([O-])[O-])[C@@H](O)C(=O)NCCC(=O)NCCSC(=O)c1cccnc1
- AMP [adenosine 5'-monophosphate(2−)]: CHEBI:456215; formula C10H12N5O7P, charge -2; SMILES Nc1ncnc2c1ncn2[C@@H]1O[C@H](COP(=O)([O-])[O-])[C@@H](O)[C@H]1O
- diphosphate [diphosphate(3−)]: CHEBI:33019; formula HO7P2, charge -3; SMILES O=P([O-])([O-])OP(=O)([O-])O
Reaction SMILES (left to right): O=C([O-])C1=CC=CN=C1.NC1=NC=NC2=C1N=CN2[C@@H]1O[C@H](COP(=O)([O-])OP(=O)([O-])OP(=O)([O-])[O-])[C@@H](O)[C@H]1O.CC(C)(COP(=O)([O-])OP(=O)([O-])OC[C@H]1O[C@@H](N2C=NC3=C2N=CN=C3N)[C@H](O)[C@@H]1OP(=O)([O-])[O-])[C@@H](O)C(=O)NCCC(=O)NCCS>>CC(C)(COP(=O)([O-])OP(=O)([O-])OC[C@H]1O[C@@H](N2C=NC3=C2N=CN=C3N)[C@H](O)[C@@H]1OP(=O)([O-])[O-])[C@@H](O)C(=O)NCCC(=O)NCCSC(=O)C1=CC=CN=C1.NC1=NC=NC2=C1N=CN2[C@@H]1O[C@H](COP(=O)([O-])[O-])[C@@H](O)[C@H]1O.O=P([O-])([O-])OP(=O)([O-])O
Status: approved, chemically balanced.
Specific form of: a carboxylate + ATP + CoA = an acyl-CoA + AMP + diphosphate (RHEA:24336)

Enzymes curated in Swiss-Prot (2 proteins, 2 organisms):
- Aspergillus fumigatus (strain ATCC MYA-4609 / CBS 101355 / FGSC A1100 / Af293) (Neosartorya fumigata): pyr1, Nicotinic acid-CoA ligase pyr1 (Q4WLD5; physiological direction left-to-right; experimental; PMID:20861902)
- Penicillium canescens: olcI, Nicotinic acid-CoA ligase olcI (P9WEQ8; physiological direction left-to-right; experimental; PMID:30090271)

Literature: PMID:20861902
